Pathway: L-rhamnose metabolism
Organism: Shigella boydii serotype 18 (strain CDC 3083-94 / BS512)

Class: Carbohydrate metabolism

Member: L-rhamnose mutarotase, gene rhaM (SbBS512_E4381), UniProt B2TVP4, EC 5.1.3.32
  alpha-L-rhamnose = beta-L-rhamnose [RHEA:25584]
  Location: Cytoplasm
  Function: Involved in the anomeric conversion of L-rhamnose.
  Evidence for the pathway: by sequence model
